Text mining of the figure suggests these Homo sapiens genes: TYRP1, SLTM

Caption: Effects of the proteins and carbohydrates on influx of tryptophan (Trp) to the brain. Green arrows indicate activation of carbohydrate induced pathway, resulting increased muscle uptake of large neutral amino acids (LNAAs; Tyr, tyrosine; Phe, phenylalanine; Iso, isoleucine; Leu, leucine; Val, valine and Met, methionine) which in turn increases plasma Trp/LNAA ratio and brain Trp levels. Red arrows indicate how a normal dietary protein source, with relatively low Trp content, decreases the plasma Trp/LNAA ratio and brain Trp levels.
Paper: Tryptophan Metabolic Pathways and Brain Serotonergic Activity: A Comparative Review. Erik Höglund, et al. Front Endocrinol (Lausanne). 2019;10:158. PMC6463810, Figure 2
Pathway figure: Effects of the proteins and carbohydrates on influx of tryptophan (Trp) to the brain
